Reaction: ADP + a nucleoside diphosphate = AMP + a nucleoside triphosphate
Mass and charge balanced.
Compounds:
- ADP (MNXM40333; chebi:456216), C10H12N5O10P2, charge -3, SMILES NC1=NC=NC2=C1N=CN2[C@@H]1O[C@H](COP(=O)([O-])OP(=O)([O-])[O-])[C@@H](O)[C@H]1O
- a nucleoside diphosphate (MNXM735701; metacycM:Nucleoside-Diphosphates), C5H7O9P2*2, charge -3, SMILES [*][C@@H]1[C@H](O)[C@@H](COP(=O)([O-])OP(=O)([O-])[O-])O[C@H]1[*]
- AMP (MNXM728294; chebi:456215), C10H12N5O7P, charge -2, SMILES NC1=NC=NC2=C1N=CN2[C@@H]1O[C@H](COP(=O)([O-])[O-])[C@@H](O)[C@H]1O
- a nucleoside triphosphate (MNXM729014; metacycM:Nucleoside-Triphosphates), C5H7O12P3*2, charge -4, SMILES [*][C@@H]1[C@H](O)[C@@H](COP(=O)([O-])OP(=O)([O-])OP(=O)([O-])[O-])O[C@H]1[*]

The same reaction in each source database:
- MetaCyc: a nucleoside triphosphate + AMP = a nucleoside diphosphate + ADP

Names: nucleoside-triphosphate--adenylate kinase
EC numbers: 2.7.4.10 (nucleoside-triphosphate--adenylate kinase)
Source identifiers: MetaCyc 2.7.4.10-RXN
MetaNetX MNXR146896
